Type: protein
Organism: Homo sapiens

Targets:
- [this protein] up-regulates the activity of PTK2 (indirect). PMID 15688067
- [this protein] up-regulates the activity of KCNH2 by binding. PMID 35442831
- [this protein] is a component of A1/b1 integrin (complex). PMID 16988024
- [this protein] is a component of A10/b1 integrin (complex). PMID 16988024
- [this protein] is a component of A11/b1 integrin (complex). PMID 16988024
- [this protein] is a component of A2/b1 integrin (complex). PMID 16988024
- [this protein] is a component of A3/b1 integrin (complex). PMID 16988024
- [this protein] is a component of A4/b1 integrin (complex). PMID 16988024
- [this protein] is a component of A5/b1 integrin (complex). PMID 16988024
- [this protein] is a component of A6/b1 integrin (complex). PMID 16988024
- [this protein] is a component of A8/b1 integrin (complex). PMID 16988024
- [this protein] is a component of A9/b1 integrin (complex). PMID 16988024
- [this protein] is a component of Av/b1 integrin (complex). PMID 16988024
- [this protein] is a component of a7/b1 integrin (complex). PMID 10199978

Regulator: ITGB1
Identifier: P05556
Protein name: Integrin beta-1